Cellular regulation of NRF2 under normal and stressed cellular conditions: NRF2 is recognized as master regulator of cellular redox homeostasis
NRF2 and NF-қB interplay in cerebrovascular and neurodegenerative disorders: Molecular mechanisms and possible therapeutic approaches. Farzane Sivandzade, et al. Redox Biol. 2019 Feb;21:101059. PMC6302038, F2

Cellular regulation of NRF2 under normal and stressed cellular conditions: NRF2 is recognized as master regulator of cellular redox homeostasis. Under basal conditions, NRF2 remains bound to an adaptor protein KEAP1 and is maintained at a low level in the cytoplasm through ubiquitination followed by proteosomal degradation. Under stressed conditions NRF2 is instead released from KEAP1 then translocate and accumulate in the nucleus where it binds to the ARE sequence. Activation of the NRF2-ARE pathway triggers the transcription of multiple genes involved in the expression of antioxidants, efflux transporters, phase I & II enzymes, glutathione and ATP synthesis, etc.).

Text mining of the figure suggests these Homo sapiens genes: KEAP1, GABPA, NFE2L2, MAF, MAFA, MAFB, MAFF, MAFG, MAFK, DECR1, RPL22, DAXX, PTTG1, EXOSC7, IRF2BPL
